MGAT2-SLC35A3 complex
Homo sapiens, CORUM

Synonyms: MGAT2-NGT complex
Functions: Golgi membrane; UDP-N-acetylglucosamine transmembrane transport
Cell line: HEK293T
Purification: fluorescence polarization spectroscopy; fluorescent resonance energy transfer
Reference: PMID 25944901

Subunits (2):
- SLC35A3 (solute carrier family 35 member A3): UDP-N-acetylglucosamine transporter
- MGAT2 (alpha-1,6-mannosyl-glycoprotein 2-beta-N-acetylglucosaminyltransferase): Alpha-1,6-mannosyl-glycoprotein 2-beta-N-acetylglucosaminyltransferase
